Pathway figure: Proposed model for the signaling pathway of Der f 2-induced IL-13 expression and production in BEAS-2B cells
Paper: House Dust Mite Allergen Der f 2-induced Phospholipase D1 Activation Is Critical for the Production of Interleukin-13 through Activating Transcription Factor-2 Activation in Human Bronchial Epithelial Cells. Shin-Young Park, et al. J Biol Chem. 2009 Jul 24;284(30):20099-20110. PMC2740436, F8

Caption: Proposed model for the signaling pathway of Der f 2-induced IL-13 expression and production in BEAS-2B cells. Our model suggests that Der f 2 induces expression and production of IL-13 via activation of PLD1 through PLCγ/PKCα/p38 MAPK in BEAS-2B cells.
